mycobactin biosynthesis (MetaCyc pathway; reactions matched in BKMS-react)

1. L-lysine + NADPH + H+ + O2 = N6-hydroxy-L-lysine + NADP+ + H2O
   enzyme: L-lysine N6-monooxygenase (NADPH) (EC 1.14.13.59)
   note: natural substrates
   ids: KEGG R00448; MetaCyc 1.14.13.59-RXN; BRENDA BR22599
2. ATP + L-threonine + holo-[L-threonyl-carrier protein] = AMP + diphosphate + L-threonyl-[L-threonyl-carrier protein]
   enzyme: L-threonine-[L-threonyl-carrier protein] ligase (EC 6.2.1.70) [Bacillus subtilis subsp. subtilis str. 168 dhbF]
   note: natural substrates, protein
   ids: MetaCyc RXN-19453; BRENDA BR53314
3. long-chain fatty acid + soluble [acyl-carrier protein] + ATP = long-chain fatty acyl-[acyl-carrier protein] + AMP + diphosphate
   enzyme: long-chain-fatty-acid-[acyl-carrier-protein] ligase (EC 6.2.1.20) [Escherichia coli K-12 aas; Arabidopsis thaliana AAE15]
   note: natural substrates, generic, protein
   ids: MetaCyc ACYLACPSYNTH-RXN
4. salicylate + non-ribosomal peptide synthase + ATP = salicyl-[non-ribosomal peptide synthase] + AMP + diphosphate
   enzyme: salicylate-[aryl-carrier protein] ligase (EC 6.2.1.61)
   note: natural substrates, generic, protein
   ids: MetaCyc RXN-19444
5. long-chain fatty acyl-[acyl-carrier protein] + oxidized electron-transfer flavoprotein + H+ = (2Z)-unsaturated long-chain fatty acyl-[acp] + reduced electron-transfer flavoprotein
   enzyme:  (EC 1.3.8)
   note: natural substrates, generic, protein
   ids: MetaCyc RXN-22682
6. [MbtD non-ribosomal peptide synthase] + malonyl-CoA = coenzyme A + malonyl-[MbtD non-ribosomal peptide synthase]
   enzyme: [acyl-carrier-protein] S-malonyltransferase (EC 2.3.1.39) [Homo sapiens MCAT, FASN; Mus musculus Mcat, Fasn; Saccharomyces cerevisiae S288C MCT1, FAS1; Escherichia coli K-12 fabD; Bacillus subtilis subsp. subtilis str. 168 fabD, pksC, pksE]
   note: natural substrates, generic, protein
   ids: MetaCyc RXN185E-16
7. (2Z)-unsaturated long-chain fatty acyl-[acp] + N6-hydroxy-L-lysine = N6-[(2Z)-unsaturated long-chain fatty acyl]-N6-hydroxy-L-lysine + soluble [acyl-carrier protein]
   enzyme: no enzyme assigned
   note: natural substrates, generic, protein
   ids: MetaCyc RXN185E-11
8. N6-hydroxy-L-lysine + holo-[MbtF peptidyl-carrier domain] + ATP = N6-hydroxy-L-lysyl-[MbtF peptidyl-carrier domain] + AMP + diphosphate
   enzyme:  (EC 6.2.1)
   note: natural substrates, protein
   ids: MetaCyc RXN185E-13
9. salicyl-[non-ribosomal peptide synthase] + L-threonyl-[L-threonyl-carrier protein] + N6-[(2Z)-unsaturated long-chain fatty acyl]-N6-hydroxy-L-lysyl-[MbtE peptidyl-carrier protein] + malonyl-[MbtD non-ribosomal peptide synthase] + N6-hydroxy-L-lysyl-[MbtF peptidyl-carrier domain] + NADPH = pre-mycobactin + non-ribosomal peptide synthase + holo-[L-threonyl-carrier protein] + holo-[MbtE peptidyl-carrier protein] + holo-[MbtF peptidyl-carrier domain] + [MbtD non-ribosomal peptide synthase] + H2O + NADP+
   enzyme:  (EC 2.3.1)
   note: natural substrates, generic, protein
   ids: MetaCyc RXN185E-14
10. N6-[(2Z)-unsaturated long-chain fatty acyl]-N6-hydroxy-L-lysine + holo-[MbtE peptidyl-carrier protein] + ATP = N6-[(2Z)-unsaturated long-chain fatty acyl]-N6-hydroxy-L-lysyl-[MbtE peptidyl-carrier protein] + AMP + diphosphate
   enzyme:  (EC 6.2.1)
   note: natural substrates, generic, protein
   ids: MetaCyc RXN185E-12
11. pre-mycobactin = mycobactin
   enzyme: no enzyme assigned
   note: natural substrates
   ids: MetaCyc RXN185E-15
Gene names in square brackets are Swiss-Prot proteins with that EC number.